# Serine protease inhibitor
Organism: Homo sapiens
Source: UniProt keyword, keyword

Members (87):
1. A2M, A2ML1, AMBP, ANOS1, APLP2, APP, CD109, COL28A1, COL6A3, COL7A1, CPAMD8, EPPIN, HMSD, ITIH1, ITIH2, ITIH3, ITIH4, ITIH5, ITIH6, OVOS1, PAPLN, PEBP1, PI3, PZP, RECK, SERPINA1, SERPINA10, SERPINA11, SERPINA12, SERPINA13P, SERPINA2, SERPINA3, SERPINA4, SERPINA5, SERPINA9, SERPINB1, SERPINB10, SERPINB11, SERPINB12, SERPINB13, SERPINB2, SERPINB3, SERPINB4, SERPINB6, SERPINB7, SERPINB8, SERPINB9, SERPINC1, SERPIND1, SERPINE1
2. SERPINE2, SERPINE3, SERPINF2, SERPING1, SERPINI1, SERPINI2, SLCO1B3, SLCO1B3-SLCO1B7, SLCO1B7, SLPI, SPINK1, SPINK13, SPINK14, SPINK2, SPINK4, SPINK5, SPINK6, SPINK7, SPINK8, SPINK9, SPINT1, SPINT2, SPINT3, SPINT4, TFPI, TFPI2, WFDC1, WFDC10A, WFDC12, WFDC13, WFDC2, WFDC3, WFDC5, WFDC6, WFDC8, WFIKKN1, WFIKKN2